Peptidoglycan biosynthesis in Synechococcus sp. (strain CC9902)

Class: Cell wall biogenesis

Member: D-alanine--D-alanine ligase, gene ddl (Syncc9902_1541), UniProt Q3AV89, EC 6.3.2.4
  2 D-alanine + ATP = D-alanyl-D-alanine + ADP + phosphate + H(+) [RHEA:11224]
  Cofactors: Mg(2+), Mn(2+)
  Location: Cytoplasm
  Function: Cell wall formation.
  Evidence for the pathway: by sequence model
Member: Phospho-N-acetylmuramoyl-pentapeptide-transferase, gene mraY (Syncc9902_2311), UniProt Q3AVL6, EC 2.7.8.13
  UDP-N-acetyl-alpha-D-muramoyl-L-alanyl-gamma-D-glutamyl-meso-2,6-diaminopimeloyl-D-alanyl-D-alanine + di-trans,octa-cis-undecaprenyl phosphate = di-trans,octa-cis-undecaprenyl diphospho-N-acetyl-alpha-D-muramoyl-L-alanyl-D-glutamyl-meso-2,6-diaminopimeloyl-D-alanyl-D-alanine + UMP [RHEA:28386]
  Cofactors: Mg(2+)
  Location: Cell inner membrane; Multi-pass membrane protein
  Evidence for the pathway: by sequence model
Member: UDP-N-acetylmuramate--L-alanine ligase, gene murC (Syncc9902_0025), UniProt Q3B0X8, EC 6.3.2.8
  UDP-N-acetyl-alpha-D-muramate + L-alanine + ATP = UDP-N-acetyl-alpha-D-muramoyl-L-alanine + ADP + phosphate + H(+) [RHEA:23372]
  Location: Cytoplasm
  Function: Cell wall formation.
  Evidence for the pathway: by sequence model
Member: UDP-N-acetylmuramoylalanine--D-glutamate ligase, gene murD (Syncc9902_0524), UniProt Q3AZI5, EC 6.3.2.9
  UDP-N-acetyl-alpha-D-muramoyl-L-alanine + D-glutamate + ATP = UDP-N-acetyl-alpha-D-muramoyl-L-alanyl-D-glutamate + ADP + phosphate + H(+) [RHEA:16429]
  Location: Cytoplasm
  Function: Cell wall formation. Catalyzes the addition of glutamate to the nucleotide precursor UDP-N-acetylmuramoyl-L-alanine (UMA).
  Evidence for the pathway: by sequence model
Member: UDP-N-acetylglucosamine--N-acetylmuramyl-(pentapeptide) pyrophosphoryl-undecaprenol N-acetylglucosamine transferase, gene murG (Syncc9902_2147), UniProt Q3AVX2, EC 2.4.1.227
  di-trans,octa-cis-undecaprenyl diphospho-N-acetyl-alpha-D-muramoyl-L-alanyl-D-glutamyl-meso-2,6-diaminopimeloyl-D-alanyl-D-alanine + UDP-N-acetyl-alpha-D-glucosamine = di-trans,octa-cis-undecaprenyl diphospho-[N-acetyl-alpha-D-glucosaminyl-(1->4)]-N-acetyl-alpha-D-muramoyl-L-alanyl-D-glutamyl-meso-2,6-diaminopimeloyl-D-alanyl-D-alanine + UDP + H(+) [RHEA:31227]
  Location: Cell inner membrane; Peripheral membrane protein; Cytoplasmic side
  Function: Cell wall formation. Catalyzes the transfer of a GlcNAc subunit on undecaprenyl-pyrophosphoryl-MurNAc-pentapeptide (lipid intermediate I) to form undecaprenyl-pyrophosphoryl-MurNAc-(pentapeptide)GlcNAc (lipid intermediate II).
  Evidence for the pathway: by sequence model
